# 6-O-Methyl-N-deacetylisoipecoside aglycon
KEGG compound C21583

## Properties
Formula: C20H25NO6
Exact mass: 375.1682
Mol weight: 375.41

## Reactions
6-O-Methyldeacetylisoipecoside + H2O <=> D-Glucose + 6-O-Methyl-N-deacetylisoipecoside aglycon (R11682, EC 3.2.1.220, 3.2.1.-)
6-O-Methyl-N-deacetylisoipecoside aglycon <=> Protoemetine (R11683)

## Pathways
Isoquinoline alkaloid biosynthesis (map00950)
Biosynthesis of secondary metabolites (map01110)

## Cross-references
PubChem: 340125644
ChEBI: 182530
